superpathway of Kdo2-lipid A biosynthesis

Organisms with evidence: Escherichia coli K-12 substr. MG1655
Source: MetaCyc
The source copy stores no step order; order and directions below are inferred from shared metabolites.

Identifier: LPSSYN-PWY
Pathway class: Fatty Acid and Lipid Biosynthesis
Sub-pathways: lipid A-core biosynthesis (E. coli K-12); (Kdo)2-lipid A biosynthesis (E. coli); Kdo transfer to lipid IVA (E. coli); CMP-3-deoxy-D-manno-octulosonate biosynthesis; lipid IVA biosynthesis (E. coli)
Expected taxonomic range: Bacteria
Key reactions: 3-deoxy-manno-octulosonate cytidylyltransferase
References: PMID 2168379, 9791168, 385128, 2446369, 18768814, 1348243, 12045108, 17362200, 3317748, 8330896, 7517391, 2663021, 18480051, 15052329, 12935355, 9157235, 10986272

Summary:
General Background

Bacterial lipopolysaccharides (LPS) are unique and complex glycolipids that provide characteristic components of the outer monolayer of the outer membranes of gram-negative bacteria. Wild type LPS is composed of a hydrophobic domain lipid A (or endotoxin), a phosphorylated "core" oligosaccharide (core OS) and a distal O-specific polysaccharide (or O-antigen). Strains of Escherichia coli K-12 normally do not make O-antigen, unless a mutation in the O-antigen operon is corrected [PMID 7517391]. O antigens are not needed for growth in the laboratory, but they protect bacteria from antibiotics and complement-mediated lysis. The lipid A and Kdo domains of LPS are required for growth [PMID 17362200, 12045108].

The lipid A (endotoxin) domain of LPS is a unique, glucosamine-based saccharolipid that serves as the hydrophobic anchor of LPS. It is the bioactive component of the molecule that is associated with gram-negative septic shock [PMID 15052329]. There are approximately 10^6 lipid A residues in an E. coli cell [PMID 17362200]. Lipid A of E. coli consists of a β (1'->6)-linked D-glucosamine disaccharide that carries four (R)-3-hydroxytetradecanoyl groups in positions 2, 3, 2', and 3' and two phosphoryl residues in positions 1 and 4'. The hydroxy fatty acids at positions 2' and 3' are acylated at their 3-hydroxyl groups by dodecanoic acid and tetradecanoic acid, respectively [PMID 3317748]. Given their conserved architecture, most types of lipid A molecules are detected at picomolar levels by TLR4 (toll-like receptor 4) of the innate immune system present on macrophages and endothelial cells of animals [PMID 12045108].

The core oligosaccharides are conceptually divided into two regions: the inner core (lipid A proximal) and the outer core. The inner core is highly conserved. It comprises three 3-deoxy-D-manno-oct-2-ulosonic acid (Kdo) and L-glycero-D-manno-heptose (Hep) residues and it is often phosphorylated. Structural diversity in the core oligosaccharide is limited by the constraints imposed by its essential role in outer membrane stability [PMID 12935355, 9791168]. E. coli mutants that lack the heptose region of the inner core display the "deep rough" phenotype characterized by changes in both the structure and the composition of the outer membrane leading to its instability [PMID 385128]. Deep rough mutants of E. coli activate expression of colanic acid exopolysaccharide, lose expression of pili and flagella and secrete a form of hemolysin with reduced hemolytic activity [PMID 1348243]. The outer core comprises a tri-hexose backbone modified with varying side-branch substitutions of hexose and acetamidohexose residues. The outer core region provides an attachment site for O antigen [PMID 9791168]. Mutations that eliminate synthesis of the outer core result in increased susceptibility to some hydrophobic compounds due to an indirect effect on core phosphorylation [PMID 2168379].

About This Pathway

E. coli lipid A is synthesized on the cytoplasmic surface of the inner membrane by a conserved pathway of nine constitutive enzymes. The first reaction of lipid A biosynthesis is the acylation of the sugar nucleotide UDP-GlcNAc by LpxA. Deacetylation of the product, UDP-3-O-(acyl)-GlcNAc by the zinc metalloenzyme LpxC is the committed reaction of the pathway. LpxC is an excellent target for the design of novel, gram-negative specific antibiotics. Following deacetylation, a second beta-hydroxymyristate moiety is incorporated by LpxD to generate UDP-2,3-diacylglucosamine. UDP-2,3-diacylglucosamine is cleaved at its pyrophosphate bond by the highly selective pyrophosphatase LpxH to form 2,3-diacylglucosamine-1-phosphate (lipid X). A beta,1'-6 linked disaccharide is then generated by the condensation of another molecule of UDP-2,3-diacylglucosamine with lipid X by LpxB. A specific kinase, LpxK next phosphorylates the 4' position of the disaccharide to form lipid IVA. The kinase product, lipid IVA, is of great interest because it possesses some of the properties of endotoxins [PMID 12045108].

E. coli LPS contains two Kdo residues that are transferred to lipid IVA by a bifunctional enzyme, encoded by waaA. The chromosomal waa region (formerly rfa) contains the major core-oligosaccharide assembly operons, and E. coli K-12 provided the first waa region sequenced in its entirety [PMID 12935355]. The last steps of E. coli lipid A biosynthesis involve the addition of lauroyl and myristoyl residues to the distal glucosamine unit (generating acyloxyacyl moieties by LpxL and LpxM respectively. The completed lipid A-Kdo2 serves as the acceptor on which the core oligosaccharide and lipo-oligosaccharide chains are assembled.

The lipid A-core portion (known as rough LPS (R-LPS)) is synthesized by a conserved pathway. The mechanism involves sequential glycosyl transfer from nucleotide sugar precursors with a co-coordinated complex of membrane-associated glycosyltransferases (Waa proteins) acting at the cytoplasmic surface of the inner membrane (IM). The modification of the core region of E. coli LPS requires the action of three enzymes, viz. WaaP (an LPS kinase), WaaY (an enzyme required for a second phosphorylation) and WaaQ (a transferase that adds the side-branch heptose). The WaaP enzyme is the most important of these activities since the modifications must proceed in the strict order WaaPQY. Mutants lacking WaaP activity exhibit the deep rough phenotype and are avirulent. Mutant LPSs lacking the outer core (waaG) are phosphorylated inefficiently by WaaP [PMID 10986272]. Conversely, the loss of phosphorylation results in a decreased efficiency of core extension, leading to more truncated cores than seen in the wild type.

The lipid A-core is then flipped to the outer surface of the inner membrane by the ATP-binding cassette (ABC) transporter, MsbA. An additional integral membrane protein, YhjD, has recently been implicated in LPS export across the IM. The smallest LPS derivative that supports viability in E. coli is lipid IVA. However, it requires mutations in either MsbA or YhjD, to suppress the normally lethal consequence of an incomplete lipid A [PMID 18480051]. Recent studies with deletion mutants implicate the periplasmic protein LptA, the cytosolic protein LptB, and the IM proteins LptC, LptF, and LptG in the subsequent transport of nascent LPS to the outer membrane (OM), where the LptD/LptE complex flips LPS to the outer surface [PMID 18768814].

This topic has been reviewed in [PMID 17362200, 15052329, 12935355, 12045108, 9791168, 9157235, 8330896, 2663021, 3317748, 2446369].

Reactions in order:
1. UDP-N-acetyl-α-D-glucosamine + a (3R)-3-hydroxytetradecanoyl-[acp] => UDP-3-O-[(3R)-3-hydroxymyristoyl]-N-acetyl-α-D-glucosamine + a soluble [acyl-carrier protein] (EC 2.3.1.129; UDPNACETYLGLUCOSAMACYLTRANS-RXN)
   enzyme: acyl-[acyl-carrier-protein]—UDP-N-acetylglucosamine O-acyltransferase [Escherichia coli], encoded by lpxA (b0181); located in cytosol
2. UDP-3-O-[(3R)-3-hydroxymyristoyl]-N-acetyl-α-D-glucosamine + H2O => UDP-3-O-(3-hydroxymyristoyl)-α-D-glucosamine + acetate (EC 3.5.1.108; UDPACYLGLCNACDEACETYL-RXN)
   enzyme: UDP-3-O-acyl-N-acetylglucosamine deacetylase [Escherichia coli], encoded by lpxC (b0096); inhibited by dipicolinate, Zn2+, EDTA, N-ethylmaleimide; located in cytosol
3. a (3R)-3-hydroxytetradecanoyl-[acp] + UDP-3-O-(3-hydroxymyristoyl)-α-D-glucosamine => UDP-2-N,3-O-bis[(3R)-3-hydroxytetradecanoyl]-α-D-glucosamine + a soluble [acyl-carrier protein] + H+ (EC 2.3.1.191; UDPHYDROXYMYRGLUCOSAMNACETYLTRANS-RXN)
   enzyme: UDP-3-O-(3-hydroxymyristoyl)glucosamine N-acyltransferase [Escherichia coli], encoded by lpxD (b0179); inhibited by Mg2+, a soluble [acyl-carrier protein], Ca2+; located in cytosol
4. H2O + UDP-2-N,3-O-bis[(3R)-3-hydroxytetradecanoyl]-α-D-glucosamine => 2 H+ + lipid X (E. coli) + UMP (EC 3.6.1.54; LIPIDXSYNTHESIS-RXN)
   enzyme: UDP-2,3-diacylglucosamine diphosphatase [Caulobacter vibrioides NA1000], encoded by lpxI (A0A0H3C8Q1); cofactors: Mg2+
   enzyme: UDP-2,3-diacylglucosamine diphosphatase [Escherichia coli], encoded by lpxH (b0524); cofactors: Mn2+; inhibited by 1-(5-((4-(3-(trifluoromethyl) phenyl)piperazin-1-yl) sulfonyl) indolin-1-yl) ethan-1-one; located in inner membrane (sensu Gram-negative Bacteria), cytosol
   enzyme: UDP-2,3-diacylglucosamine diphosphatase [Chlamydia trachomatis], encoded by lpxG (CT_461); cofactors: Mn2+
5. lipid X (E. coli) + UDP-2-N,3-O-bis[(3R)-3-hydroxytetradecanoyl]-α-D-glucosamine => lipid A disaccharide (E. coli) + UDP + H+ (EC 2.4.1.182; LIPIDADISACCHARIDESYNTH-RXN)
   enzyme: lipid A disaccharide synthase [Escherichia coli], encoded by lpxB (b0182); located in inner membrane (sensu Gram-negative Bacteria), cytosol
   follows step 3
6. lipid A disaccharide (E. coli) + ATP => lipid IVA (E. coli) + ADP + H+ (EC 2.7.1.130; TETRAACYLDISACC4KIN-RXN)
   enzyme: tetraacyldisaccharide 4'-kinase [Escherichia coli], encoded by lpxK (b0915); cofactors: Mg2+; activated by a cardiolipin; located in cytosol, inner membrane (sensu Gram-negative Bacteria)
7. D-ribulose 5-phosphate <=> aldehydo-D-arabinose 5-phosphate (EC 5.3.1.13; DARAB5PISOM-RXN)
   enzyme: arabinose-5-phosphate isomerase [Arabidopsis thaliana], encoded by KDSD (At3g54690)
   enzyme: D-arabinose 5-phosphate isomerase [Escherichia coli], encoded by kdsD (b3197); inhibited by Cd2+, phosphate, Zn2+, Hg2+, p-chloromercuribenzoate; located in cytosol
   enzyme: D-arabinose 5-phosphate isomerase [Escherichia coli], encoded by gutQ (b2708); inhibited by Zn2+; located in cytosol
8. aldehydo-D-arabinose 5-phosphate <=> D-arabinofuranose 5-phosphate (RXN-16804; spontaneous)
9. D-arabinofuranose 5-phosphate + H2O + phosphoenolpyruvate => 3-deoxy-D-manno-octulosonate 8-phosphate + phosphate (EC 2.5.1.55; KDO-8PSYNTH-RXN)
   enzyme: 3-deoxy-D-manno-octulosonate 8-phosphate synthase [Escherichia coli], encoded by kdsA (b1215); inhibited by D-ribose 5-phosphate (competitive), phosphate (noncompetitive), Hg2+, Zn2+, Cu2+, 3-deoxy-D-manno-octulosonate 8-phosphate (competitive), diethylpyrocarbonate, Cd2+; located in cytosol
   enzyme: 3-deoxy-8-phosphooctulonate synthase [Arabidopsis thaliana], encoded by kdsA1 (At1g79500)
10. 3-deoxy-D-manno-octulosonate 8-phosphate + H2O => 3-deoxy-α-D-manno-2-octulosonate + phosphate (EC 3.1.3.45; KDO-8PPHOSPHAT-RXN)
   enzyme: 3-deoxy-D-manno-octulosonate 8-phosphate phosphatase [Escherichia coli], encoded by kdsC (ECBD_0544); cofactors: Mg2+; activated by Co2+
11. 3-deoxy-α-D-manno-2-octulosonate + CTP => CMP-3-deoxy-β-D-manno-octulosonate + diphosphate (EC 2.7.7.38; CPM-KDOSYNTH-RXN)
   enzyme: 3-deoxy-manno-octulosonate cytidylyltransferase [Escherichia coli], encoded by kdsB (b0918); cofactors: Mg2+; inhibited by CMP (competitive), 2β-deoxy Kdo (competitive); located in cytosol
   enzyme: CMP-3-deoxy-D-manno-2-octulosonate synthetase [Zea mays], encoded by CKS (GRMZM2G119256)
12. CMP-3-deoxy-β-D-manno-octulosonate + lipid IVA (E. coli) => α-Kdo-(2→6)-lipid IVA (E. coli) + CMP + H+ (EC 2.4.99.12; KDOTRANS-RXN)
   enzyme: lipid IVA (2-6) 3-deoxy-D-manno-octulosonic acid transferase [Chlamydia pneumoniae], encoded by waaA (CPn_0154)
   enzyme: lipid IVA (2-6) 3-deoxy-D-manno-octulosonic acid transferase [Chlamydophila psittaci], encoded by gseA (CPSIT_0652)
   enzyme: 3-deoxy-D-manno-octulosonic acid transferase [Escherichia coli], encoded by waaA (b3633); inhibited by lipid IVB, lipid A (E. coli), polymyxin B1, lipid A (R. sphaeroides), α-Kdo-(2->4)-α-Kdo-(2->6)-lipid IVA (E. coli), lipid A disaccharide (E. coli), α-D-Kdo-(2→4)-α-D-Kdo-(2→6)-lipid A (E. coli); located in inner membrane (sensu Gram-negative Bacteria)
   follows step 6
13. CMP-3-deoxy-β-D-manno-octulosonate + α-Kdo-(2→6)-lipid IVA (E. coli) => α-Kdo-(2->4)-α-Kdo-(2->6)-lipid IVA (E. coli) + CMP + H+ (EC 2.4.99.13; KDOTRANS2-RXN)
   enzyme: (KDO)-lipid IVA (2-4) 3-deoxy-D-manno-octulosonic acid transferase [Chlamydia pneumoniae], encoded by waaA (CPn_0154)
   enzyme: KDO transferase [Escherichia coli], encoded by waaA (b3633); inhibited by lipid A disaccharide (E. coli), lipid A (E. coli), α-D-Kdo-(2→4)-α-D-Kdo-(2→6)-lipid A (E. coli), lipid A (R. sphaeroides), polymyxin B1, lipid IVB, α-Kdo-(2->4)-α-Kdo-(2->6)-lipid IVA (E. coli), tetraacyldisaccharide 4-phosphate; located in inner membrane (sensu Gram-negative Bacteria)
   enzyme: (KDO)-lipid IVA (2-4) 3-deoxy-D-manno-octulosonic acid transferase [Chlamydophila psittaci], encoded by gseA (CPSIT_0652)
   follows step 11
14. a dodecanoyl-[acp] + α-Kdo-(2->4)-α-Kdo-(2->6)-lipid IVA (E. coli) => α-Kdo-(2->4)-α-Kdo-(2->6)-(lauroyl)-lipid IVA (E. coli) + a soluble [acyl-carrier protein] (EC 2.3.1.241; LAUROYLACYLTRAN-RXN)
   enzyme: lauroyl acyltransferase [Escherichia coli], encoded by lpxL (b1054); inhibited by lauroyl-CoA; located in inner membrane (sensu Gram-negative Bacteria)
15. a myristoyl-[acp] + α-Kdo-(2->4)-α-Kdo-(2->6)-(lauroyl)-lipid IVA (E. coli) => α-D-Kdo-(2→4)-α-D-Kdo-(2→6)-lipid A (E. coli) + a soluble [acyl-carrier protein] (EC 2.3.1.243; MYRISTOYLACYLTRAN-RXN)
   enzyme: myristoyl-acyl carrier protein-dependent acyltransferase [Escherichia coli], encoded by lpxM (b1855); located in inner membrane (sensu Gram-negative Bacteria), cell wall (sensu Gram-negative Bacteria)
16. ADP-L-glycero-β-D-manno-heptose + α-D-Kdo-(2→4)-α-D-Kdo-(2→6)-lipid A (E. coli) => heptosyl-Kdo2-lipid A + ADP + H+ (EC 2.4.99.23; RXN0-5118)
   enzyme: ADP-heptose:Kdo2-lipid A heptosyltransferase [Escherichia coli], encoded by waaC (b3621); located in cytosol, inner membrane (sensu Gram-negative Bacteria)
17. ADP-L-glycero-β-D-manno-heptose + heptosyl-Kdo2-lipid A => (heptosyl)2-Kdo2-lipid A + ADP + H+ (EC 2.4.99.24; RXN0-5061)
   enzyme: ADP-heptose—LPS heptosyltransferase [Escherichia coli], encoded by waaF (b3620); located in cytosol
18. (heptosyl)2-Kdo2-lipid A + ATP => α-Hep-(1→3)-4-O-phospho-α-Hep-(1→5)-[α-Kdo-(2→4)]-α-Kdo-(2→6)-lipid A (E. coli) + ADP + H+ (EC 2.7.1.235; RXN-22461)
   enzyme: lipopolysaccharide core heptose (I) kinase, gene not recorded
19. ADP-L-glycero-β-D-manno-heptose + α-Hep-(1→3)-4-O-phospho-α-Hep-(1→5)-[α-Kdo-(2→4)]-α-Kdo-(2→6)-lipid A (E. coli) => (heptosyl)3-Kdo2-lipid A-phosphate (E. coli) + ADP + H+ (EC 2.4.99.25; RXN-22462)
   enzyme: lipopolysaccharide core heptosyltransferase, gene not recorded
20. UDP-α-D-glucose + (heptosyl)3-Kdo2-lipid A-phosphate (E. coli) => glucosyl-(heptosyl)3-Kdo2-lipid A-phosphate + UDP + H+ (EC 2.4.1.M73; RXN-22463)
   enzyme: lipopolysaccharide glucosyltransferase, gene not recorded
21. glucosyl-(heptosyl)3-Kdo2-lipid A-phosphate + ATP => H+ + glucosyl-(heptosyl)3-Kdo2-lipid A-bisphosphate + ADP (EC 2.7.1.-; RXN0-5123)
   enzyme: lipopolysaccharide core heptose (II) kinase [Escherichia coli], encoded by waaY (b3625); located in cytosol
22. UDP-α-D-galactose + glucosyl-(heptosyl)3-Kdo2-lipid A-bisphosphate => galactosyl-glucosyl-(heptosyl)3-Kdo2-lipid A-bisphosphate + UDP + H+ (EC 2.4.1.-; RXN0-5124)
   enzyme: lipopolysaccharide 1,6-galactosyltransferase [Escherichia coli], encoded by waaB (b3628); located in cytosol
23. UDP-α-D-glucose + galactosyl-glucosyl-(heptosyl)3-Kdo2-lipid A-bisphosphate => galactosyl-(glucosyl)2-(heptosyl)3-Kdo2-lipid A-bisphosphate + UDP + H+ (EC 2.4.1.73; RXN0-5125)
   enzyme: UDP-D-glucose:(glucosyl)LPS α-1,3-glucosyltransferase [Escherichia coli], encoded by waaO (b3627); cofactors: Mg2+; located in cytosol
24. UDP-α-D-glucose + galactosyl-(glucosyl)2-(heptosyl)3-Kdo2-lipid A-bisphosphate => galactosyl-(glucosyl)3-(heptosyl)3-Kdo2-lipid A-bisphosphate + UDP + H+ (EC 2.4.1.58; RXN0-5126)
   enzyme: lipopolysaccharide glucosyltransferase [Escherichia coli], encoded by waaJ (b3626); located in cytosol
25. ADP-L-glycero-β-D-manno-heptose + galactosyl-(glucosyl)3-(heptosyl)3-Kdo2-lipid A-bisphosphate => core oligosaccharide-lipid A (E. coli K-12 core type) (no GlcNAc) + ADP + H+ (EC 2.4.1.M47; RXN0-5127)
   no enzyme is linked to this step in the database

Genes (26): lpxA, lpxC, lpxD, lpxI, lpxH, lpxG, lpxB, lpxK, KDSD, kdsD, gutQ, kdsA, kdsA1, kdsC, kdsB, CKS, waaA, gseA, lpxL, lpxM, waaC, waaF, waaY, waaB, waaO, waaJ
